Target: MTMR7
Organism: Homo sapiens
Identifier: Q9Y216
Protein name: Phosphatidylinositol-3-phosphate phosphatase MTMR7

Regulation collected from pathway and interaction resources:
1. AR (Androgen receptor) regulates transcription of MTMR7 [HTRIdb; PMID 20610535]
2. HIF1A (Hypoxia-inducible factor 1-alpha) regulates transcription of MTMR7 [HTRIdb; PMID 19828020]
3. Binding partners, no direction known: CCNH [HINT, HuRI, IntAct; PMID 27880917, 32296183]; MTMR9 [HINT, HPRD, HuRI, IntAct; PMID 12890864, 27880917, 33961781, 25416956, 29892012, 31515488, 32296183]

Intercellular roles and location: intracellular